4-(2-carboxyphenyl)-2-oxobut-3-enoate aldolase
KEGG ortholog K11949
Symbol: phdJ
EC: 4.1.2.34

Reactions catalysed
* (3Z)-4-(2-Carboxyphenyl)-2-oxobut-3-enoate + H2O <=> 2-Carboxybenzaldehyde + Pyruvate (R07713)

Pathways
* Polycyclic aromatic hydrocarbon degradation (map00624)
* Microbial metabolism in diverse environments (map01120)

Functional classification
* Enzymes > 4. Lyases > 4.1  Carbon-carbon lyases > 4.1.2  Aldehyde-lyases > 4.1.2.34  4-(2-carboxyphenyl)-2-oxobut-3-enoate aldolase

Cross-references
* GO: 0018803

References
* Pagnout C et al. Isolation and characterization of a gene cluster involved in PAH degradation in Mycobacterium sp. strain SNP11: expression in Mycobacterium smegmatis mc(2)155. Res Microbiol 158:175-86 (2007) doi:10.1016/j.resmic.2006.11.002
* Stingley RL et al. Molecular characterization of a phenanthrene degradation pathway in Mycobacterium vanbaalenii PYR-1. Biochem Biophys Res Commun 322:133-46 (2004) doi:10.1016/j.bbrc.2004.07.089
